AFAP1L2
Organism: Homo sapiens
Identifier: Q8N4X5
Protein name: Actin filament-associated protein 1-like 2

Regulation collected from pathway and interaction resources:
1. CREB1 (Cyclic AMP-responsive element-binding protein 1) activates AFAP1L2 [SPIKE; PMID 20864035]
2. RET (Proto-oncogene tyrosine-protein kinase receptor Ret) activates AFAP1L2 [PhosphoSite, SIGNOR, iPTMnet; PMID 19060924]
3. AR (Androgen receptor) regulates transcription of AFAP1L2 [HTRIdb; PMID 20610535]
4. Phosphorylation at Tyr54 by RET [PhosphoSite, SIGNOR; PMID 19060924]

Intercellular roles and location: intracellular
NetPath pathways: Epidermal growth factor receptor (EGFR)